Computational investigation of sphingosine kinase 1 (SphK1) and calcium dependent ERK1/2 activation downstream of VEGFR2 in endothelial cells
Computational investigation of sphingosine kinase 1 (SphK1) and calcium dependent ERK1/2 activation downstream of VEGFR2 in endothelial cells. Hojjat Bazzazi, et al. PLoS Comput Biol. 2017 Feb;13(2):e1005332. PMC5298229, F1

A. Species with domain structures labeled. VEGF with three binding sites, two for binding to the receptors and a C-terminal binding domain for binding to NRP1. VEGFR2, with ligand binding site (L), receptor coupling site (C), and the tyrosine in the position 1175 (Y1175), VEGFR1 with ligand binding domain (L), receptor coupling site (C), and the NRP1 binding site (NRP1bd). NRP1 with the ligand binding site and the VEGFR2 binding site labeled (R1bd/L), B. The rule for the interaction of VEGF and VEGFR and subsequent dimerization included, C. The rule for ligand-independent interaction of VEGFR1 and NRP1, D. Ligand-independent dimerization of the receptors through the coupling sites (top). Ligand-dependent phosphorylation of the Y1175 on VEGFR2 (bottom), E. Receptor-complexes undergo internalization and degradation from the plasma membrane, F. Signaling pathway for the activation of ERK1/2 downstream of phosphorylated Y1175 (pY1175), G. Elements of the calcium-cycling module of the model. Activated PLCγ results in the generation of IP3 that then diffuses and binds to and activates IP3 sensitive calcium release channels on the ER membrane. The decline in ER calcium concentration results in the opening of the calcium release activated calcium (CRAC) channels.

Automatic matches of the figure's words to Homo sapiens gene names (unchecked): NRP1, SPHK1, CIB1
